MNXR174412: X-Arg dipeptidase

Reaction: 2 a proteinogenic amino acid = DIPEPTIDES + H2O
Not balanced or not checked.
Compounds:
- a proteinogenic amino acid (MNXM1075; metacycM:Amino-Acids-20), C2H4NO2*, charge 0, SMILES [*][C@H]([NH3+])C(=O)[O-]
- DIPEPTIDES (MNXM511494; seedM:cpd26871), C4H6N2O3*2, charge 0, SMILES [*]C([NH3+])C(=O)NC([*])C(=O)[O-]
- H2O (WATER; mnx:WATER), H2O, charge 0, SMILES [H]O[H]
EC numbers: 3.4.13.19 (membrane dipeptidase); 3.4.13.4 (Xaa-Arg dipeptidase)

The same reaction in each source database:
- ModelSEED rxn18040 (X-Arg dipeptidase; 3.4.13.4-RXN.c; MDP; N2-(4-amino-butyryl)-L-lysine hydrolase; Xaa-Arg dipeptidase; aminoacyl-lysine dipeptidase; aminodipeptidase; dehydropeptidase I (DPH I); dipeptidase; dipeptidase (ambiguous); dipeptide hydrolase (ambiguous); dipeptidyl hydrolase (ambiguous); glycosyl-phosphatidylinositol-anchored renal dipeptidase; nonspecific dipeptidase; renal dipeptidase): H2O + DIPEPTIDES = 2 Amino-Acids-20
- ModelSEED rxn18046 (dipeptide hydrolase (ambiguous); 3.4.13.19-RXN.c; MDP; N2-(4-amino-butyryl)-L-lysine hydrolase; X-Arg dipeptidase; Xaa-Arg dipeptidase; aminoacyl-lysine dipeptidase; aminodipeptidase; dehydropeptidase I (DPH I); dipeptidase; dipeptidase (ambiguous); dipeptidyl hydrolase (ambiguous); glycosyl-phosphatidylinositol-anchored renal dipeptidase; nonspecific dipeptidase; renal dipeptidase): H2O + DIPEPTIDES = 2 Amino-Acids-20
